Trehalose biosynthesis in Mycolicibacterium vanbaalenii (strain DSM 7251 / JCM 13017 / BCRC 16820 / KCTC 9966 / NRRL B-24157 / PYR-1) (Mycobacterium vanbaalenii)

Class: Glycan biosynthesis

Member: Trehalose-6-phosphate synthase, gene otsA (Mvan_5192), UniProt A1TFL3, EC 2.4.1.15, 2.4.1.347
  ADP-alpha-D-glucose + D-glucose 6-phosphate = alpha,alpha-trehalose 6-phosphate + ADP + H(+) [RHEA:53880]
  CDP-alpha-D-glucose + D-glucose 6-phosphate = alpha,alpha-trehalose 6-phosphate + CDP + H(+) [RHEA:53884]
  GDP-alpha-D-glucose + D-glucose 6-phosphate = alpha,alpha-trehalose 6-phosphate + GDP + H(+) [RHEA:14605]
  TDP-alpha-D-glucose + D-glucose 6-phosphate = 5-methyl-UDP + alpha,alpha-trehalose 6-phosphate + H(+) [RHEA:53888]
  D-glucose 6-phosphate + UDP-alpha-D-glucose = alpha,alpha-trehalose 6-phosphate + UDP + H(+) [RHEA:18889]
  Function: Probably involved in the osmoprotection via the biosynthesis of trehalose and in the production of glycogen and alpha-glucan via the TreS-Pep2 branch involved in the biosynthesis of maltose-1-phosphate (M1P). Catalyzes the transfer of glucose from UDP-glucose (UDP-Glc) to D-glucose 6-phosphate (Glc-6-P) to form trehalose-6-phosphate. Probably also able to use ADP-Glc, CDP-Glc, GDP-Glc and TDP-Glc as glucosyl donors.
  Evidence for the pathway: by similarity
